MNXR197744: Protoporphyrinogen oxidase (anaerobic)

Reaction: protoporphyrin IX + 3 succinate = protoporphyrinogen IX + 3 fumarate
Mass and charge balanced.
EC numbers: 1.3.3.4 (protoporphyrinogen oxidase)

The same reaction in each source database:
- BiGG PPPGO3 (Protoporphyrinogen oxidase (anaerobic)): Protoporphyrin + 3 Succinate = 3 Fumarate + Protoporphyrinogen IX
- BiGG PPPGO3m (Protoporphyrinogen oxidase(anaerobic),mitochondrial): Protoporphyrin + 3 Succinate = 3 Fumarate + Protoporphyrinogen IX
- VMH PPPGO3: 3 Fumarate + Protoporphyrinogen IX => 3 Succinate + Protoporphyrin
